Curated chemical-gene interactions, Comparative Toxicogenomics Database
Organism: Homo sapiens

The compound results in decreased susceptibility to protein:
- IL1B, TNF (PMID 21211511)
- TNFSF10 (PMID 20971099)

The compound results in increased expression of protein:
- COX4I1 (PMID 27385396)
- NFE2L2 (PMID 33451022)

The compound results in decreased expression of protein:
- FLT1, KDR (PMID 17992120)

The compound results in increased susceptibility to protein:
- TNF (PMID 16910777)

The compound results in decreased secretion of protein:
- VEGFA (PMID 17992120)

Interactions in context:
- the compound inhibits the reaction [iron(II)-ascorbic acid complex results in decreased expression of ABCA1 mRNA] (PMID 17070507)
- the compound inhibits the reaction [iron(II)-ascorbic acid complex results in decreased expression of ABCA1 protein] (PMID 17070507)
- the compound inhibits the reaction [TGFB1 protein results in increased expression of ACTA2 protein] (PMID 16757516)
- the compound inhibits the reaction [Particulate Matter results in increased activity of AHR protein] (PMID 29724254)
- the compound inhibits the reaction [2,2'-azobis(2-amidinopropane) results in increased degradation of ALB protein] (PMID 11322927)
- the compound inhibits the reaction [Cisplatin results in increased expression of BAX protein] (PMID 37497868)
- the compound inhibits the reaction [Cisplatin results in decreased expression of BCL2 protein] (PMID 37497868)
- the compound inhibits the reaction [25-hydroxycholesterol results in increased activity of CASP3 protein] (PMID 25845326)
- the compound inhibits the reaction [6-iodo-5-hydroxy-eicosatrienoic acid, delta-lactone results in increased activity of CASP3 protein] (PMID 28993239)
- the compound inhibits the reaction [7-ketocholesterol results in increased activity of CASP3 protein] (PMID 25845326)
- the compound inhibits the reaction [Indomethacin results in increased activity of CASP3 protein] (PMID 17341418)
- the compound inhibits the reaction [selenocystine results in decreased expression of CASP3 protein] (PMID 35863474)
- the compound inhibits the reaction [TNFSF10 protein results in increased activity of CASP3 protein] (PMID 23711929)
- the compound inhibits the reaction [Zinc results in increased cleavage of CASP3 protein] (PMID 16799065)
- the compound inhibits the reaction [Zinc Sulfate results in increased cleavage of CASP3 protein] (PMID 16799065)
- the compound inhibits the reaction [Indomethacin results in increased activity of CASP6 protein] (PMID 17341418)
- the compound inhibits the reaction [TNFSF10 protein results in increased activity of CASP8 protein] (PMID 23711929)
- the compound inhibits the reaction [Indomethacin results in increased activity of CASP9 protein] (PMID 17341418)
- the compound inhibits the reaction [TNFSF10 protein results in increased activity of CASP9 protein] (PMID 23711929)
- the compound inhibits the reaction [Fenton's reagent results in decreased activity of CAT protein] (PMID 31125207)
- the compound inhibits the reaction [FMR1 5' UTR mutant form results in decreased activity of CS protein] (PMID 27385396)
- the compound inhibits the reaction [Cisplatin results in increased expression of CXCL8 protein] (PMID 37497868)
- the compound inhibits the reaction [TNFSF10 protein affects the localization of CYCS protein] (PMID 23711929)
- the compound inhibits the reaction [Particulate Matter results in increased expression of CYP1A1 mRNA] (PMID 29724254)
- the compound inhibits the reaction [Particulate Matter results in increased expression of CYP1B1 mRNA] (PMID 29724254)
- the compound inhibits the reaction [Cycloheximide results in increased degradation of CYP2E1 protein] (PMID 9143349)
- the compound inhibits the reaction [anandamide results in increased expression of DDIT3 protein] (PMID 26513129)
- the compound inhibits the reaction [cobaltous chloride results in increased expression of EPAS1 protein] (PMID 23958427)
- the compound inhibits the reaction [Oxygen deficiency results in increased expression of EPAS1 protein] (PMID 23958427)
- the compound inhibits the reaction [toxoflavin results in decreased activity of ERN1 protein] (PMID 35840659)
- the compound inhibits the reaction [Glucose results in increased expression of FN1 mRNA] (PMID 15086456)
- the compound inhibits the reaction [Glucose results in increased secretion of FN1 protein] (PMID 15086456)
- the compound inhibits the reaction [Tetradecanoylphorbol Acetate results in increased secretion of FN1 protein] (PMID 15086456)
- the compound inhibits the reaction [[Dopamine co-treated with SLC6A3 protein] results in increased expression of FOS protein] (PMID 12112414)
- the compound inhibits the reaction [THPO protein results in increased expression of GP1BA protein] (PMID 20523355)
- the compound inhibits the reaction [Fenton's reagent results in decreased activity of GSR protein] (PMID 31125207)
- the compound inhibits the reaction [Tetradecanoylphorbol Acetate results in decreased expression of GYPA protein] (PMID 20523355)
- the compound inhibits the reaction [TGFB1 protein results in increased expression of HGF protein] (PMID 16757516)
- the compound inhibits the reaction [Cadmium inhibits the reaction [Oxygen deficiency results in increased expression of HIF1A protein]] (PMID 10866824)
- the compound inhibits the reaction [cobaltous chloride results in increased expression of HIF1A protein] (PMID 17015263)
- the compound inhibits the reaction [tributyltin results in increased expression of HSPA5 protein] (PMID 23743301)
- the compound inhibits the reaction [Particulate Matter results in increased expression of IL1A mRNA] (PMID 15613243)
- the compound inhibits the reaction [IL1B protein results in increased expression of MMP13 mRNA] (PMID 21211511)
- the compound inhibits the reaction [IL1B protein results in increased expression of MMP13 protein] (PMID 21211511)
- the compound inhibits the reaction [IL1B results in increased chemical synthesis of 8-epi-prostaglandin F2alpha] (PMID 16529823)
- the compound inhibits the reaction [IL1B results in increased chemical synthesis of Dinoprostone] (PMID 16529823)
- the compound inhibits the reaction [Lipopolysaccharides results in increased secretion of IL1B protein] (PMID 29217270)
- the compound promotes the reaction [Aspirin inhibits the reaction [IL1B results in increased chemical synthesis of Dinoprostone]] (PMID 16529823)
- [the compound results in decreased abundance of Reactive Oxygen Species] which results in decreased expression of IL2 mRNA (PMID 22429591)
- the compound inhibits the reaction [Lipopolysaccharides results in increased secretion of IL6 protein] (PMID 29217270)
- the compound inhibits the reaction [TGFB1 protein results in increased expression of IL6 protein] (PMID 16757516)
- the compound inhibits the reaction [Tetradecanoylphorbol Acetate results in increased expression of ITGA2B protein] (PMID 20523355)
- the compound inhibits the reaction [THPO protein results in increased expression of ITGA2B protein] (PMID 20523355)
- the compound inhibits the reaction [Tetradecanoylphorbol Acetate results in increased expression of ITGB3 protein] (PMID 20523355)
- the compound inhibits the reaction [THPO protein results in increased expression of ITGB3 protein] (PMID 20523355)
- [Nanotubes, Carbon co-treated with the compound] affects the expression of KLK1 mRNA (PMID 25790727)
- the compound inhibits the reaction [Plant Extracts results in increased phosphorylation of MAP3K5 protein] (PMID 20206247)
- the compound inhibits the reaction [Indomethacin results in increased phosphorylation of MAPK1 protein] (PMID 17341418)
- the compound inhibits the reaction [Indomethacin results in increased phosphorylation of MAPK3 protein] (PMID 17341418)
- the compound inhibits the reaction [Plant Extracts results in increased phosphorylation of MAPK8 protein] (PMID 20206247)
- the compound inhibits the reaction [Plant Extracts results in increased phosphorylation of MAPK9 protein] (PMID 20206247)
- the compound inhibits the reaction [Cisplatin results in increased expression of MMP1 protein] (PMID 37497868)
- the compound inhibits the reaction [Tobacco Smoke Pollution results in increased expression of MMP1 mRNA] (PMID 10836612)
- the compound inhibits the reaction [Cisplatin results in increased expression of MMP13 protein] (PMID 37497868)
- the compound inhibits the reaction [TNF protein results in increased expression of MMP13 mRNA] (PMID 21211511)
- the compound inhibits the reaction [TNF protein results in increased expression of MMP13 protein] (PMID 21211511)
- the compound inhibits the reaction [Hydrogen Peroxide results in increased expression of PGK1 protein] (PMID 18603805)
- the compound inhibits the reaction [arsenite results in decreased expression of PLAT mRNA] (PMID 33451022)
- [Nanotubes, Carbon co-treated with the compound] affects the expression of PLAT mRNA (PMID 25790727)
- [Nanotubes, Carbon co-treated with the compound] results in decreased expression of PLAT mRNA (PMID 25790727)
- [Nanotubes, Carbon co-treated with the compound] results in decreased expression of PLAT protein (PMID 25790727)
- [Nanotubes, Carbon co-treated with the compound] results in decreased expression of PLAU protein (PMID 25790727)
- the compound inhibits the reaction [iron(II)-ascorbic acid complex results in increased expression of PON2 protein] (PMID 17916643)
- the compound inhibits the reaction [Cisplatin results in increased expression of PTGS2 protein] (PMID 37497868)
- [Nanotubes, Carbon co-treated with the compound] affects the expression of SERPINE1 mRNA (PMID 25790727)
- [Nanotubes, Carbon co-treated with the compound] results in decreased expression of SERPINE1 mRNA (PMID 25790727)
- the compound inhibits the reaction [Epinephrine results in increased activity of SOD1 protein] (PMID 11163531)
- the compound inhibits the reaction [Epinephrine results in increased activity of SOD2 protein] (PMID 11163531)
- [the compound results in decreased abundance of Reactive Oxygen Species] which results in decreased expression of SOD2 mRNA (PMID 22429591)
- the compound inhibits the reaction [TGFB1 protein results in increased expression of VEGFA protein] (PMID 16757516)
- the compound inhibits the reaction [THPO protein results in increased abundance of Reactive Oxygen Species] (PMID 20523355)
- the compound inhibits the reaction [Lipopolysaccharides results in increased secretion of TNF protein] (PMID 29217270)
- the compound inhibits the reaction [TNFSF10 protein results in increased abundance of Reactive Oxygen Species] (PMID 20971099)
- the compound inhibits the reaction [TNFSF10 protein results in increased chemical synthesis of Reactive Oxygen Species] (PMID 23711929)
- the compound inhibits the reaction [toxoflavin inhibits the reaction [Tunicamycin results in increased splicing of XBP1 mRNA]] (PMID 35840659)

Effects on cell and tissue processes:
- the compound inhibits the reaction [3-Hydroxyanthranilic Acid results in increased apoptotic process], in U937 Cells (PMID 11392499)
- the compound inhibits the reaction [Arsenic Trioxide promotes the reaction [Ethacrynic Acid results in increased apoptotic process]], in HL-60 Cells (PMID 23082001)
- the compound inhibits the reaction [Chloroquine promotes the reaction [dactolisib results in increased apoptotic process]], in Brain, Cell Line, Tumor (PMID 23151917)
- the compound inhibits the reaction [Cisplatin results in increased apoptotic process], in Chondrocytes, Cell Line, Transformed, Mitochondria (PMID 37497868)
- the compound inhibits the reaction [dactolisib promotes the reaction [Chloroquine results in increased apoptotic process]], in Brain, Cell Line, Tumor (PMID 23151917)
- the compound inhibits the reaction [dactolisib results in increased apoptotic process], in Brain, Cell Line, Tumor (PMID 23151917)
- the compound inhibits the reaction [RSL3 compound results in increased apoptotic process], in Kidney Tubules, Proximal, Cell Line, Transformed (PMID 30804470)
- the compound inhibits the reaction [tubocapsenolide A results in increased apoptotic process], in Breast, Cell Line, Tumor (PMID 18442981)
- the compound inhibits the reaction [Ursodeoxycholic Acid results in increased apoptotic process], in Stomach, Cell Line, Tumor (PMID 21362627)
- the compound inhibits the reaction [cypermethrin results in increased cell death], in Neural Crest, Cell Line, Tumor (PMID 27704156)
- the compound inhibits the reaction [linsidomine results in increased cell death], in Neurons, Cell Line, Tumor (PMID 11809906)
- the compound inhibits the reaction [low density lipoprotein triglyceride results in increased cell death], in Macrophages, Cells, Cultured (PMID 16895798)
- the compound inhibits the reaction [cypermethrin results in decreased cell population proliferation], in Neural Crest, Cell Line, Tumor (PMID 27704156)
- the compound results in decreased cell population proliferation, in Prostate, Cell Line, Tumor (PMID 18384530)
- the compound inhibits the reaction [3,4-dimethylmethcathinone results in decreased cellular metabolic process], in Neurons, Cell Line, Tumor (PMID 32382956)
- the compound inhibits the reaction [6-iodo-5-hydroxy-eicosatrienoic acid, delta-lactone results in decreased cellular metabolic process], in Thyroid Epithelial Cells, Cell Line, Tumor (PMID 28993239)
- the compound inhibits the reaction [6-iodo-5-hydroxy-eicosatrienoic acid, delta-lactone results in decreased cellular metabolic process], in Thyroid Gland, Cell Line, Tumor (PMID 28993239)
- the compound inhibits the reaction [Acetaminophen results in decreased cellular metabolic process], in Liver, Cell Line (PMID 20465405)
- the compound inhibits the reaction [aminomethylphosphonic acid (AMPA) results in decreased cellular metabolic process], in Neurons, Cell Line, Tumor (PMID 31874349)
- the compound inhibits the reaction [anandamide results in decreased cellular metabolic process], in Colon, Cell Line, Tumor (PMID 26513129)
- the compound inhibits the reaction [[Cadmium Chloride results in increased abundance of Cadmium] which results in decreased cellular metabolic process], in Kidney Tubules, Proximal, Cell Line, Transformed (PMID 30804470)
- the compound inhibits the reaction [erastin results in decreased cellular metabolic process], in Kidney Tubules, Proximal, Cell Line, Transformed (PMID 30804470)
- the compound inhibits the reaction [Glyphosate results in decreased cellular metabolic process], in Neurons, Cell Line, Tumor (PMID 31874349)
- the compound inhibits the reaction [mephedrone results in decreased cellular metabolic process], in Neurons, Cell Line, Tumor (PMID 32382956)
- the compound inhibits the reaction [Methamphetamine results in decreased cellular metabolic process], in Neurons, Cell Line, Tumor (PMID 32382956)
- [the compound binds to Reactive Oxygen Species] which results in increased cellular oxidant detoxification, in Skin, Melanocytes, Cell Line, Tumor (PMID 30555576)
- the compound promotes the reaction [Ethacrynic Acid results in increased cellular response to DNA damage stimulus], in HCT116 Cells (PMID 25817893)
- the compound inhibits the reaction [anandamide results in increased cysteine-type endopeptidase activity], in Colon, Cell Line, Tumor (PMID 26513129)
- the compound inhibits the reaction [[6-iodo-5-hydroxy-eicosatrienoic acid, delta-lactone results in increased detection of oxidative stress] which results in increased abundance of Reactive Oxygen Species], in Thyroid Epithelial Cells, Cell Line, Tumor, Intracellular Space (PMID 28993239)
- the compound inhibits the reaction [[6-iodo-5-hydroxy-eicosatrienoic acid, delta-lactone results in increased detection of oxidative stress] which results in increased abundance of Reactive Oxygen Species], in Thyroid Gland, Cell Line, Tumor, Intracellular Space (PMID 28993239)
- the compound inhibits the reaction [Fenton's reagent results in increased glutathione metabolic process], in Neural Stem Cells, Cell Line, Tumor (PMID 31125207)
- the compound inhibits the reaction [[Fenton's reagent results in increased glutathione metabolic process] which results in decreased abundance of Glutathione], in Neural Stem Cells, Cell Line, Tumor (PMID 31125207)
- the compound inhibits the reaction [Fenton's reagent results in increased lipid oxidation], in Neural Stem Cells, Cell Line, Tumor (PMID 31125207)
- the compound inhibits the reaction [[Fenton's reagent results in increased lipid oxidation] which results in increased abundance of Thiobarbituric Acid Reactive Substances], in Neural Stem Cells, Cell Line, Tumor (PMID 31125207)
- the compound results in decreased lipoprotein oxidation, in Plasma (PMID 11723413)
- the compound inhibits the reaction [[Iron co-treated with Ascorbic Acid] results in increased membrane lipid catabolic process], in Spermatozoa (PMID 10690761)
- the compound inhibits the reaction [cyfluthrin results in increased negative regulation of cell population proliferation], in Neural Stem Cells, Cell Line, Tumor (PMID 31330490)
- the compound inhibits the reaction [Fenton's reagent results in increased negative regulation of glutathione peroxidase activity], in Neural Stem Cells, Cell Line, Tumor (PMID 31125207)
- the compound inhibits the reaction [Fenton's reagent results in increased negative regulation of superoxide dismutase activity], in Neural Stem Cells, Cell Line, Tumor (PMID 31125207)
- the compound inhibits the reaction [cypermethrin results in increased nitric oxide biosynthetic process], in Neural Crest, Cell Line, Tumor (PMID 27704156)
- the compound inhibits the reaction [[aminomethylphosphonic acid (AMPA) affects nitric oxide metabolic process] which results in increased abundance of Nitric Oxide], in Neurons, Cell Line, Tumor (PMID 31874349)
- the compound inhibits the reaction [selenocystine results in decreased positive regulation of double-strand break repair via homologous recombination], in Hep G2 Cells (PMID 35863474)
- the compound inhibits the reaction [[Chloroquine co-treated with dactolisib] results in increased positive regulation of lysosomal membrane permeability], in Brain, Cell Line, Tumor, Lysosomes (PMID 23151917)
- the compound inhibits the reaction [Tetradecanoylphorbol Acetate results in increased positive regulation of megakaryocyte differentiation], in Erythroblasts, Cell Line, Tumor (PMID 20523355)
- the compound inhibits the reaction [THPO protein results in increased positive regulation of megakaryocyte differentiation], in Hematopoietic Stem Cells, Cells, Cultured (PMID 20523355)
- the compound inhibits the reaction [cyfluthrin results in increased positive regulation of nitric oxide biosynthetic process], in Neural Stem Cells, Cell Line, Tumor (PMID 31330490)
- the compound inhibits the reaction [cyfluthrin results in increased positive regulation of reactive oxygen species biosynthetic process], in Neural Stem Cells, Cell Line, Tumor (PMID 31330490)
- the compound inhibits the reaction [Fenton's reagent results in increased positive regulation of reactive oxygen species biosynthetic process], in Neural Stem Cells, Cell Line, Tumor (PMID 31125207)
- the compound inhibits the reaction [Tetradecanoylphorbol Acetate results in increased positive regulation of reactive oxygen species biosynthetic process], in Erythroblasts, Cell Line, Tumor (PMID 20523355)
- the compound inhibits the reaction [plumbagin results in increased reactive oxygen species biosynthetic process], in Breast, Cell Line, Tumor (PMID 31276663)
- the compound inhibits the reaction [Silver analog results in increased reactive oxygen species biosynthetic process], in Lymphocytes, Cell Line (PMID 27180073)
- the compound inhibits the reaction [Silver Nitrate results in increased reactive oxygen species biosynthetic process], in Lymphocytes, Cell Line (PMID 27180073)
- the compound inhibits the reaction [tert-Butylhydroperoxide results in increased reactive oxygen species biosynthetic process], in Hep G2 Cells (PMID 30928401)
- the compound inhibits the reaction [[3,4-dimethylmethcathinone affects reactive oxygen species metabolic process] which results in increased abundance of Reactive Oxygen Species], in Neurons, Cell Line, Tumor, Intracellular Space (PMID 32382956)
- the compound inhibits the reaction [[aminomethylphosphonic acid (AMPA) affects reactive oxygen species metabolic process] which results in increased abundance of Reactive Oxygen Species], in Neurons, Cell Line, Tumor (PMID 31874349)
- the compound inhibits the reaction [[mephedrone affects reactive oxygen species metabolic process] which results in increased abundance of Reactive Oxygen Species], in Neurons, Cell Line, Tumor, Intracellular Space (PMID 32382956)
- the compound inhibits the reaction [[toxoflavin results in increased reactive oxygen species metabolic process] which results in increased abundance of Reactive Oxygen Species] (PMID 35840659)
- the compound inhibits the reaction [[tubocapsenolide A affects reactive oxygen species metabolic process] which results in increased abundance of Reactive Oxygen Species], in Breast, Cell Line, Tumor, Intracellular Space (PMID 18442981)
- the compound results in decreased reactive oxygen species metabolic process, in Fibroblasts, Cells, Cultured (PMID 25159844)
- the compound results in increased reactive oxygen species metabolic process, in A549 Cells (PMID 33772346)
- [the compound results in increased reactive oxygen species metabolic process] inhibits the reaction [Soot results in increased abundance of Reactive Oxygen Species], in A549 Cells (PMID 33772346)
- the compound inhibits the reaction [Nicotinamide Mononucleotide inhibits the reaction [Hydrogen Peroxide results in decreased regulation of actin cytoskeleton organization]], in Human Umbilical Vein Endothelial Cells (PMID 37640247)
- the compound inhibits the reaction [Chloroquine promotes the reaction [dactolisib affects regulation of mitochondrial membrane potential]], in Brain, Cell Line, Tumor (PMID 23151917)
- the compound inhibits the reaction [dactolisib promotes the reaction [Chloroquine affects regulation of mitochondrial membrane potential]], in Brain, Cell Line, Tumor (PMID 23151917)
- the compound inhibits the reaction [anhydrovitamin A results in increased response to oxidative stress], in Jurkat Cells (PMID 18676402)
- the compound inhibits the reaction [Sevoflurane results in increased response to oxidative stress], in Neutrophils (PMID 16678324)
- the compound results in decreased response to oxidative stress, in Fibroblasts, Cells, Cultured (PMID 10772068)
- the compound affects the reaction [[Tetradecanoylphorbol Acetate affects superoxide anion generation] which results in increased abundance of Superoxides], in HL-60 Cells (PMID 36184561)

Compound: 6-hydroxy-2,5,7,8-tetramethylchroman-2-carboxylic acid (MeSH C010643)
